An enzyme

[Reaction]
cyclohexane-1-carbonyl-CoA + NADP+ = cyclohex-1-ene-1-carbonyl-CoA + NADPH + H+

[Reactions in KEGG]
Cyclohexane-1-carbonyl-CoA + NADP+ <=> Cyclohex-1-ene-1-carbonyl-CoA + NADPH + H+ (R12453)

[Substrates]
cyclohexane-1-carbonyl-CoA; NADP+

[Products]
cyclohex-1-ene-1-carbonyl-CoA; NADPH; H+

Name of this enzyme: cyclohexane-1-carbonyl-CoA reductase (NADP+)
EC 1.3.1.120
Class: Oxidoreductases > Acting on the CH-CH group of donors > With NAD+ or NADP+ as acceptor
Systematic name: cyclohexane-1-carbonyl-CoA:NADP+ 1-oxidoreductase
Also called: 1-cyclohexenylcarbonyl-CoA reductase (ambiguous); chcA (gene name)

[Comment]
The enzyme, characterized from the bacterium Streptomyces collinus, is involved in a pathway that transforms shikimate to cyclohexane-1-carbonyl-CoA by a series of dehydration and double-bond reduction steps. Most of the steps in this process occur with the carboxylic acid activated as a coenzyme A thioester. The enzyme catalyses three steps in this pathway, also acting on (3R,4R)-3,4-dihydroxycyclohexa-1,5-diene-1-carbonyl-CoA and (5S)-5-hydroxycyclohex-1-ene-1-carbonyl-CoA.

[Orthologs]
cyclohexane-1-carbonyl-CoA reductase (NADP+) (chcA, K23738)

[History]
EC 1.3.1.120 created 2019

[References]
Reynolds KA et al. Purification and characterization of a novel enoyl coenzyme A reductase from Streptomyces collinus. J Bacteriol 174:3850-4 (1992) PMID:1597409
Wang P et al. Cloning and characterization of the gene encoding 1-cyclohexenylcarbonyl coenzyme A reductase from Streptomyces collinus. J Bacteriol 178:6873-81 (1996) PMID:8955309
